MNXR202903: reaction in the MetaNetX namespace

Reaction: a 2-iminocarboxylate + H2O = NH4(+) + a 2-oxocarboxylate
Not balanced or not checked.
Compounds:
- a 2-iminocarboxylate (MNXM1561338; chebi:229578), C2H2NO2*, charge 0, SMILES [*]C(=[NH2+])C(=O)[O-]
- H2O (WATER; mnx:WATER), H2O, charge 0, SMILES [H]O[H]
- NH4(+) (MNXM729302; chebi:28938), H4N, charge 1, SMILES [H][N+]([H])([H])[H]
- a 2-oxocarboxylate (MNXM730322; chebi:35179), C2O3*, charge -1, SMILES [*]C(=O)C(=O)[O-]

The same reaction in each source database:
- Rhea 78803: a 2-iminocarboxylate + H2O = a 2-oxocarboxylate + NH4(+)
